L10_leader regulon
Vibrio splendidus LGP32, RegPrecise 3

Biological process: Ribosome biogenesis
Regulator family: RF00557
Regulog: L10_leader - Vibrionales
Regulator type: RNA regulatory element
Size: 2 genes in 1 operons
Method: comparative genomics reconstruction; positions are relative to the first gene's start codon

Regulated operons:
Operon rplJ-rplL
  Element: AGCAATTCAGGTCAT... at -139 (score 25.3)
  rplJ (VS_2965): LSU ribosomal protein L10p (P0)
  rplL (VS_2964): LSU ribosomal protein L7/L12 (P1/P2)
